Fatty acid metabolism in Homo sapiens (Human) (part 1 of 2)

Class: Lipid metabolism

Member: Acetyl-CoA acetyltransferase, cytosolic, gene ACAT2, UniProt Q9BWD1, EC 2.3.1.9
  acetoacetyl-CoA + CoA => 2 acetyl-CoA [RHEA:21036] PMID:7911016
  Location: Cytoplasm, cytosol
  Evidence for the pathway: experimental (PMID:7911016)
Member: Acyl-coenzyme A thioesterase 1, gene ACOT1, UniProt Q86TX2, EC 3.1.2.-, 3.1.2.2
  hexadecanoyl-CoA + H2O => hexadecanoate + CoA + H(+) [RHEA:16645] PMID:16940157
  decanoyl-CoA + H2O => decanoate + CoA + H(+) [RHEA:40059] PMID:16940157
  dodecanoyl-CoA + H2O => dodecanoate + CoA + H(+) [RHEA:30135] PMID:16940157
  tetradecanoyl-CoA + H2O => tetradecanoate + CoA + H(+) [RHEA:40119] PMID:16940157
  octadecanoyl-CoA + H2O => octadecanoate + CoA + H(+) [RHEA:30139] PMID:16940157
  eicosanoyl-CoA + H2O => eicosanoate + CoA + H(+) [RHEA:40147] PMID:16940157
  (9Z)-octadecenoyl-CoA + H2O => (9Z)-octadecenoate + CoA + H(+) [RHEA:40139] PMID:16940157
  (9Z)-hexadecenoyl-CoA + H2O => (9Z)-hexadecenoate + CoA + H(+) [RHEA:40131] PMID:16940157
  (9E)-octadecenoyl-CoA + H2O => (9E)-octadecenoate + CoA + H(+) [RHEA:40723] PMID:16940157
  Location: Cytoplasm, cytosol
  Evidence for the pathway: curator inference (PMID:16940157)
Member: Acyl-coenzyme A thioesterase 11, gene ACOT11, UniProt Q8WXI4, EC 3.1.2.-, 3.1.2.2
  hexadecanoyl-CoA + H2O => hexadecanoate + CoA + H(+) [RHEA:16645] PMID:22897136
  tetradecanoyl-CoA + H2O => tetradecanoate + CoA + H(+) [RHEA:40119] PMID:22897136
  dodecanoyl-CoA + H2O => dodecanoate + CoA + H(+) [RHEA:30135] PMID:22897136
  butanoyl-CoA + H2O => butanoate + CoA + H(+) [RHEA:40111] PMID:22897136
  Location: Mitochondrion matrix. Cytoplasm
  Evidence for the pathway: curator inference (PMID:22897136)
Member: Acetyl-coenzyme A thioesterase, gene ACOT12, UniProt Q8WYK0, EC 3.1.2.1
  acetyl-CoA + H2O => acetate + CoA + H(+) [RHEA:20289] PMID:16951743
  butanoyl-CoA + H2O => butanoate + CoA + H(+) [RHEA:40111]
  hexanoyl-CoA + H2O => hexanoate + CoA + H(+) [RHEA:40115]
  Regulation: Inhibited by ADP. Active in the presence of ATP (PubMed:16951743). Cold labile, it dissociates into inactive monomers at low temperature (By similarity).
  Location: Cytoplasm, cytosol
  Evidence for the pathway: curator inference (PMID:16951743)
Member: Acyl-coenzyme A thioesterase 2, mitochondrial, gene ACOT2, UniProt P49753, EC 3.1.2.2
  hexadecanoyl-CoA + H2O => hexadecanoate + CoA + H(+) [RHEA:16645] PMID:10944470, PMID:16940157
  tetradecanoyl-CoA + H2O => tetradecanoate + CoA + H(+) [RHEA:40119] PMID:10944470, PMID:16940157
  octadecanoyl-CoA + H2O => octadecanoate + CoA + H(+) [RHEA:30139] PMID:10944470, PMID:16940157
  eicosanoyl-CoA + H2O => eicosanoate + CoA + H(+) [RHEA:40147] PMID:10944470, PMID:16940157
  decanoyl-CoA + H2O => decanoate + CoA + H(+) [RHEA:40059] PMID:10944470, PMID:16940157
  dodecanoyl-CoA + H2O => dodecanoate + CoA + H(+) [RHEA:30135] PMID:16940157
  (9Z)-octadecenoyl-CoA + H2O => (9Z)-octadecenoate + CoA + H(+) [RHEA:40139] PMID:16940157
  (9Z)-hexadecenoyl-CoA + H2O => (9Z)-hexadecenoate + CoA + H(+) [RHEA:40131] PMID:16940157
  (9E)-octadecenoyl-CoA + H2O => (9E)-octadecenoate + CoA + H(+) [RHEA:40723] PMID:16940157
  (9Z,12Z)-octadecadienoyl-CoA + H2O => (9Z,12Z)-octadecadienoate + CoA + H(+) [RHEA:40143]
  Location: Mitochondrion
  Function: Catalyzes the hydrolysis of acyl-CoAs into free fatty acids and coenzyme A (CoASH), regulating their respective intracellular levels (PubMed:10944470, PubMed:16940157). Displays higher activity toward long chain acyl CoAs (C14-C20) (PubMed:10944470, PubMed:16940157). The enzyme is involved in enhancing the hepatic fatty acid oxidation in mitochondria (By similarity).
  Evidence for the pathway: curator inference (PMID:10944470, PMID:16940157)
Member: Acyl-coenzyme A thioesterase 6, gene ACOT6, UniProt Q3I5F7, EC 3.1.2.-
  pristanoyl-CoA + H2O => 2,6,10,14-tetramethylpentadecanoate + CoA + H(+) [RHEA:40415]
  phytanoyl-CoA + H2O => 3,7,11,15-tetramethylhexadecanoate + CoA + H(+) [RHEA:40419]
  Location: [Isoform 1]: Peroxisome. [Isoform 2]: Cytoplasm
  Evidence for the pathway: by similarity
Member: Cytosolic acyl coenzyme A thioester hydrolase, gene ACOT7, UniProt O00154, EC 3.1.2.2
  a long-chain fatty acyl-CoA + H2O => a long-chain fatty acid + CoA + H(+) [RHEA:67680] PMID:10578051
  hexadecanoyl-CoA + H2O => hexadecanoate + CoA + H(+) [RHEA:16645] PMID:10578051
  octanoyl-CoA + H2O => octanoate + CoA + H(+) [RHEA:30143] PMID:10578051
  dodecanoyl-CoA + H2O => dodecanoate + CoA + H(+) [RHEA:30135] PMID:10578051
  (9Z)-octadecenoyl-CoA + H2O => (9Z)-octadecenoate + CoA + H(+) [RHEA:40139] PMID:10578051
  tetradecanoyl-CoA + H2O => tetradecanoate + CoA + H(+) [RHEA:40119]
  decanoyl-CoA + H2O => decanoate + CoA + H(+) [RHEA:40059]
  octadecanoyl-CoA + H2O => octadecanoate + CoA + H(+) [RHEA:30139]
  Location: [Isoform 4]: Cytoplasm, cytosol. [Isoform 6]: Cytoplasm, cytosol. [Isoform 1]: Mitochondrion. [Isoform 5]: Mitochondrion
  Function: Catalyzes the hydrolysis of acyl-CoAs into free fatty acids and coenzyme A (CoASH), regulating their respective intracellular levels (PubMed:10578051). Preferentially hydrolyzes palmitoyl-CoA, but has a broad specificity acting on other fatty acyl-CoAs with chain-lengths of C8-C18 (PubMed:10578051). May play an important physiological function in brain (PubMed:10578051).
  Evidence for the pathway: curator inference (PMID:10578051)
Member: Acyl-coenzyme A thioesterase 8, gene ACOT8, UniProt O14734, EC 3.1.2.1, 3.1.2.11, 3.1.2.2, 3.1.2.3, 3.1.2.5, 3.1.2.27
  choloyl-CoA + H2O => cholate + CoA + H(+) [RHEA:14541]
  chenodeoxycholoyl-CoA + H2O => chenodeoxycholate + CoA + H(+) [RHEA:31511]
  acetyl-CoA + H2O => acetate + CoA + H(+) [RHEA:20289] PMID:10944470, PMID:9299485
  butanoyl-CoA + H2O => butanoate + CoA + H(+) [RHEA:40111] PMID:10944470, PMID:9299485
  2-methylpropanoyl-CoA + H2O => 2-methylpropanoate + CoA + H(+) [RHEA:40799] PMID:10944470
  hexanoyl-CoA + H2O => hexanoate + CoA + H(+) [RHEA:40115] PMID:9153233
  octanoyl-CoA + H2O => octanoate + CoA + H(+) [RHEA:30143] PMID:10944470, PMID:9153233, PMID:9299485
  decanoyl-CoA + H2O => decanoate + CoA + H(+) [RHEA:40059] PMID:10944470, PMID:9153233, PMID:9299485
  dodecanoyl-CoA + H2O => dodecanoate + CoA + H(+) [RHEA:30135] PMID:9153233
  tetradecanoyl-CoA + H2O => tetradecanoate + CoA + H(+) [RHEA:40119] PMID:10944470, PMID:9153233, PMID:9299485
  hexadecanoyl-CoA + H2O => hexadecanoate + CoA + H(+) [RHEA:16645] PMID:9153233, PMID:9299485
  octadecanoyl-CoA + H2O => octadecanoate + CoA + H(+) [RHEA:30139] PMID:9299485
  malonyl-CoA + H2O => malonate + CoA + H(+) [RHEA:40219]
  acetoacetyl-CoA + H2O => acetoacetate + CoA + H(+) [RHEA:15673]
  propanoyl-CoA + H2O => propanoate + CoA + H(+) [RHEA:40103]
  succinyl-CoA + H2O => succinate + CoA + H(+) [RHEA:11516]
  glutaryl-CoA + H2O => glutarate + CoA + H(+) [RHEA:40575]
  hexanedioyl-CoA + H2O => hexanedioate + CoA + H(+) [RHEA:40583]
  octanedioyl-CoA + H2O => octanedioate + CoA + H(+) [RHEA:40587]
  decanedioyl-CoA + H2O => decanedioate + CoA + H(+) [RHEA:40591]
  dodecanedioyl-CoA + H2O => dodecanedioate + CoA + H(+) [RHEA:40595]
  (9Z)-tetradecenoyl-CoA + H2O => (9Z)-tetradecenoate + CoA + H(+) [RHEA:40135]
  (9Z)-hexadecenoyl-CoA + H2O => (9Z)-hexadecenoate + CoA + H(+) [RHEA:40131]
  (9Z)-octadecenoyl-CoA + H2O => (9Z)-octadecenoate + CoA + H(+) [RHEA:40139]
  (9Z,12Z)-octadecadienoyl-CoA + H2O => (9Z,12Z)-octadecadienoate + CoA + H(+) [RHEA:40143]
  eicosanoyl-CoA + H2O => eicosanoate + CoA + H(+) [RHEA:40147]
  (5Z,8Z,11Z,14Z)-eicosatetraenoyl-CoA + H2O => (5Z,8Z,11Z,14Z)-eicosatetraenoate + CoA + H(+) [RHEA:40151]
  4,8-dimethylnonanoyl-CoA + H2O => 4,8-dimethylnonanoate + CoA + H(+) [RHEA:40223]
  2,6-dimethylheptanoyl-CoA + H2O => 2,6-dimethylheptanoate + CoA + H(+) [RHEA:59952]
  (3S)-3-hydroxy-3-methylglutaryl-CoA + H2O => 3-hydroxy-3-methylglutarate + CoA + H(+) [RHEA:16305]
  3alpha,7alpha,12alpha-trihydroxy-5beta-cholestan-26-oyl-CoA + H2O => 3alpha,7alpha,12alpha-trihydroxy-5beta-cholestan-26-oate + CoA + H(+) [RHEA:59936]
  2-methyloctadecanoyl-CoA + H2O => 2-methyloctadecanoate + CoA + H(+) [RHEA:59940]
  prostaglandin F2alpha-CoA + H2O => prostaglandin F2alpha + CoA + H(+) [RHEA:59948]
  Regulation: Inhibited by CoASH (IC(50)=10-15 uM). Also inhibited by cysteine-reactive agents.
  Location: Peroxisome matrix
  Evidence for the pathway: curator inference (PMID:10944470, PMID:9299485)
Member: Acyl-coenzyme A thioesterase 9, mitochondrial, gene ACOT9, UniProt Q9Y305, EC 3.1.2.-, 3.1.2.2
  butanoyl-CoA + H2O => butanoate + CoA + H(+) [RHEA:40111]
  propanoyl-CoA + H2O => propanoate + CoA + H(+) [RHEA:40103]
  hexadecanoyl-CoA + H2O => hexadecanoate + CoA + H(+) [RHEA:16645]
  octanoyl-CoA + H2O => octanoate + CoA + H(+) [RHEA:30143]
  decanoyl-CoA + H2O => decanoate + CoA + H(+) [RHEA:40059]
  tetradecanoyl-CoA + H2O => tetradecanoate + CoA + H(+) [RHEA:40119]
  4,8-dimethylnonanoyl-CoA + H2O => 4,8-dimethylnonanoate + CoA + H(+) [RHEA:40223]
  3-methylbutanoyl-CoA + H2O => 3-methylbutanoate + CoA + H(+) [RHEA:66984]
  2-methylpropanoyl-CoA + H2O => 2-methylpropanoate + CoA + H(+) [RHEA:40799]
  Regulation: Strongly inhibited by NADH and CoA.
  Location: Mitochondrion. Mitochondrion matrix. Mitochondrion inner membrane
  Evidence for the pathway: by similarity
Member: Alpha-methylacyl-CoA racemase, gene AMACR, UniProt Q9UHK6, EC 5.1.99.4
  a (2S)-2-methylacyl-CoA <=> a (2R)-2-methylacyl-CoA [RHEA:12657] PMID:7649182, PMID:11893780
  (25R)-3alpha,7alpha,12alpha-trihydroxy-5beta-cholestan-26-oyl-CoA <=> (25S)-3alpha,7alpha,12alpha-trihydroxy-5beta-cholestan-26-oyl-CoA [RHEA:40455] PMID:10655068
  (2R,6)-dimethylheptanoyl-CoA => (2S,6)-dimethylheptanoyl-CoA [RHEA:46732] PMID:11060359
  (2R)-pristanoyl-CoA => (2S)-pristanoyl-CoA [RHEA:40447] PMID:7649182, PMID:11893780
  Location: Peroxisome. Mitochondrion
Member: Cytochrome P450 1A1, gene CYP1A1, UniProt P04798, EC 1.14.14.1, 4.2.1.152
  an alcohol + oxidized [NADPH--hemoprotein reductase] + H2O + H(+) => an organic molecule + reduced [NADPH--hemoprotein reductase] + O2 [RHEA:17149] PMID:12865317, PMID:15041462, PMID:15805301, PMID:18577768
  estrone + reduced [NADPH--hemoprotein reductase] + O2 => 2-hydroxyestrone + oxidized [NADPH--hemoprotein reductase] + H2O + H(+) [RHEA:47208] PMID:12865317, PMID:15805301
  estrone + reduced [NADPH--hemoprotein reductase] + O2 => 4-hydroxyestrone + oxidized [NADPH--hemoprotein reductase] + H2O + H(+) [RHEA:47292] PMID:12865317, PMID:15805301
  estrone + reduced [NADPH--hemoprotein reductase] + O2 => 6alpha-hydroxyestrone + oxidized [NADPH--hemoprotein reductase] + H2O + H(+) [RHEA:47308] PMID:12865317, PMID:15805301
  estrone + reduced [NADPH--hemoprotein reductase] + O2 => 15alpha-hydroxyestrone + oxidized [NADPH--hemoprotein reductase] + H2O + H(+) [RHEA:47312] PMID:12865317, PMID:15805301
  estrone + reduced [NADPH--hemoprotein reductase] + O2 => 16alpha-hydroxyestrone + oxidized [NADPH--hemoprotein reductase] + H2O + H(+) [RHEA:47204] PMID:12865317, PMID:14559847
  17beta-estradiol + reduced [NADPH--hemoprotein reductase] + O2 => 2-hydroxy-17beta-estradiol + oxidized [NADPH--hemoprotein reductase] + H2O + H(+) [RHEA:47212] PMID:11555828, PMID:12865317, PMID:15805301
  17beta-estradiol + reduced [NADPH--hemoprotein reductase] + O2 => 4-hydroxy-17beta-estradiol + oxidized [NADPH--hemoprotein reductase] + H2O + H(+) [RHEA:47280] PMID:12865317
  17beta-estradiol + reduced [NADPH--hemoprotein reductase] + O2 => 6alpha-hydroxy-17beta-estradiol + oxidized [NADPH--hemoprotein reductase] + H2O + H(+) [RHEA:47284] PMID:12865317, PMID:15805301
  17beta-estradiol + reduced [NADPH--hemoprotein reductase] + O2 => 7alpha-hydroxy-17beta-estradiol + oxidized [NADPH--hemoprotein reductase] + H2O + H(+) [RHEA:47288] PMID:12865317
  17beta-estradiol + reduced [NADPH--hemoprotein reductase] + O2 => 15alpha-hydroxy-17beta-estradiol + oxidized [NADPH--hemoprotein reductase] + H2O + H(+) [RHEA:47276] PMID:12865317, PMID:15805301
  (5Z,8Z,11Z)-eicosatrienoate + reduced [NADPH--hemoprotein reductase] + O2 => 19-hydroxy-(5Z,8Z,11Z)-eicosatrienoate + oxidized [NADPH--hemoprotein reductase] + H2O + H(+) [RHEA:50076] PMID:18577768
  (5Z,8Z,11Z,14Z)-eicosatetraenoate + reduced [NADPH--hemoprotein reductase] + O2 => 16-hydroxy-(5Z,8Z,11Z,14Z)-eicosatetraenoate + oxidized [NADPH--hemoprotein reductase] + H2O + H(+) [RHEA:49972] PMID:15041462
  (5Z,8Z,11Z,14Z)-eicosatetraenoate + reduced [NADPH--hemoprotein reductase] + O2 => 17-hydroxy-(5Z,8Z,11Z,14Z)-eicosatetraenoate + oxidized [NADPH--hemoprotein reductase] + H2O + H(+) [RHEA:49968] PMID:15041462
  (5Z,8Z,11Z,14Z)-eicosatetraenoate + reduced [NADPH--hemoprotein reductase] + O2 => 18-hydroxy-(5Z,8Z,11Z,14Z)-eicosatetraenoate + oxidized [NADPH--hemoprotein reductase] + H2O + H(+) [RHEA:39811] PMID:15041462
  (5Z,8Z,11Z,14Z)-eicosatetraenoate + reduced [NADPH--hemoprotein reductase] + O2 => 19-hydroxy-(5Z,8Z,11Z,14Z)-eicosatetraenoate + oxidized [NADPH--hemoprotein reductase] + H2O + H(+) [RHEA:39759] PMID:15041462, PMID:18577768
  (5Z,8Z,11Z,14Z,17Z)-eicosapentaenoate + reduced [NADPH--hemoprotein reductase] + O2 => 19-hydroxy-(5Z,8Z,11Z,14Z,17Z)-eicosapentaenoate + oxidized [NADPH--hemoprotein reductase] + H2O + H(+) [RHEA:39787] PMID:15041462
  (5Z,8Z,11Z,14Z)-eicosatetraenoate + reduced [NADPH--hemoprotein reductase] + O2 => (8R,9S)-epoxy-(5Z,11Z,14Z)-eicosatrienoate + oxidized [NADPH--hemoprotein reductase] + H2O + H(+) [RHEA:49884] PMID:20972997
  (5Z,8Z,11Z,14Z)-eicosatetraenoate + reduced [NADPH--hemoprotein reductase] + O2 => (11R,12S)-epoxy-(5Z,8Z,14Z)-eicosatrienoate + oxidized [NADPH--hemoprotein reductase] + H2O + H(+) [RHEA:49880] PMID:20972997
  (5Z,8Z,11Z,14Z)-eicosatetraenoate + reduced [NADPH--hemoprotein reductase] + O2 => (14S,15R)-epoxy-(5Z,8Z,11Z)-eicosatrienoate + oxidized [NADPH--hemoprotein reductase] + H2O + H(+) [RHEA:49856] PMID:19965576
  (5Z,8Z,11Z,14Z)-eicosatetraenoate + reduced [NADPH--hemoprotein reductase] + O2 => (14R,15S)-epoxy-(5Z,8Z,11Z)-eicosatrienoate + oxidized [NADPH--hemoprotein reductase] + H2O + H(+) [RHEA:49860] PMID:19965576, PMID:20972997
  (5Z,8Z,11Z,14Z,17Z)-eicosapentaenoate + reduced [NADPH--hemoprotein reductase] + O2 => (17R,18S)-epoxy-(5Z,8Z,11Z,14Z)-eicosatetraenoate + oxidized [NADPH--hemoprotein reductase] + H2O + H(+) [RHEA:39779] PMID:15041462, PMID:19965576
  (4Z,7Z,10Z,13Z,16Z,19Z)-docosahexaenoate + reduced [NADPH--hemoprotein reductase] + O2 => (19S,20R)-epoxy-(4Z,7Z,10Z,13Z,16Z)-docosapentaenoate + oxidized [NADPH--hemoprotein reductase] + H2O + H(+) [RHEA:52124] PMID:19965576
  (4Z,7Z,10Z,13Z,16Z,19Z)-docosahexaenoate + reduced [NADPH--hemoprotein reductase] + O2 => (19R,20S)-epoxy-(4Z,7Z,10Z,13Z,16Z)-docosapentaenoate + oxidized [NADPH--hemoprotein reductase] + H2O + H(+) [RHEA:52120] PMID:19965576
  all-trans-retinol + reduced [NADPH--hemoprotein reductase] + O2 => all-trans-retinal + oxidized [NADPH--hemoprotein reductase] + 2 H2O + H(+) [RHEA:42092] PMID:10681376
  all-trans-retinal + reduced [NADPH--hemoprotein reductase] + O2 => all-trans-retinoate + oxidized [NADPH--hemoprotein reductase] + H2O + 2 H(+) [RHEA:42088] PMID:10681376
  (13S)-hydroperoxy-(9Z,11E)-octadecadienoate => 13-oxo-(9Z,11E)-octadecadienoate + H2O [RHEA:48716] PMID:21068195
  (12S)-hydroperoxy-(5Z,8Z,10E,14Z)-eicosatetraenoate => 12-oxo-(5Z,8Z,10E,14Z)-eicosatetraenoate + H2O [RHEA:37947] PMID:21068195
  (15S)-hydroperoxy-(5Z,8Z,11Z,13E)-eicosatetraenoate => 15-oxo-(5Z,8Z,11Z,13E)-eicosatetraenoate + H2O [RHEA:48636] PMID:21068195
  (5S)-hydroperoxy-(6E,8Z,11Z,14Z)-eicosatetraenoate => 5-oxo-(6E,8Z,11Z,14Z)-eicosatetraenoate + H2O [RHEA:48632] PMID:21068195
  Cofactors: heme
  Location: Endoplasmic reticulum membrane; Peripheral membrane protein. Mitochondrion inner membrane; Peripheral membrane protein. Microsome membrane; Peripheral membrane protein. Cytoplasm
  Function: A cytochrome P450 monooxygenase involved in the metabolism of various endogenous substrates, including fatty acids, steroid hormones and vitamins (PubMed:10681376, PubMed:11555828, PubMed:12865317, PubMed:14559847, PubMed:15041462, PubMed:15805301, PubMed:18577768, PubMed:19965576, PubMed:20972997). Mechanistically, uses molecular oxygen inserting one oxygen atom into a substrate, and reducing the second into a water molecule, with two electrons provided by NADPH via cytochrome P450 reductase (NADPH--hemoprotein reductase) (PubMed:10681376, PubMed:11555828, PubMed:12865317, PubMed:14559847, PubMed:15041462, PubMed:15805301, PubMed:18577768, PubMed:19965576, PubMed:20972997). Catalyzes the hydroxylation of carbon-hydrogen bonds. Exhibits high catalytic activity for the formation of hydroxyestrogens from estrone (E1) and 17beta-estradiol (E2), namely 2-hydroxy E1 and E2, as well as D-ring hydroxylated E1 and E2 at the C15-alpha and C16-alpha positions (PubMed:11555828, PubMed:12865317, PubMed:14559847, PubMed:15805301). Displays different regioselectivities for polyunsaturated fatty acids (PUFA) hydroxylation (PubMed:15041462, PubMed:18577768). Catalyzes the epoxidation of double bonds of certain PUFA (PubMed:15041462, PubMed:19965576, PubMed:20972997). Converts arachidonic acid toward epoxyeicosatrienoic acid (EET) regioisomers, 8,9-, 11,12-, and 14,15-EET, that function as lipid mediators in the vascular system (PubMed:20972997). Displays an absolute stereoselectivity in the epoxidation of eicosapentaenoic acid (EPA) producing the 17(R),18(S) enantiomer (PubMed:15041462). May play an important role in all-trans retinoic acid biosynthesis in extrahepatic tissues. Catalyzes two successive oxidative transformation of all-trans retinol to all-trans retinal and then to the active form all-trans retinoic acid (PubMed:10681376). May also participate in eicosanoids metabolism by converting hydroperoxide species into oxo metabolites (lipoxygenase-like reaction, NADPH-independent) (PubMed:21068195).
  Evidence for the pathway: experimental (PMID:15041462, PMID:18577768, PMID:19965576, PMID:20972997, PMID:21068195)
Member: Cytochrome P450 2C19, gene CYP2C19, UniProt P33261, EC 1.14.14.1, 1.14.14.53, 1.14.14.51, 1.14.14.52, 1.14.14.75
  an organic molecule + reduced [NADPH--hemoprotein reductase] + O2 => an alcohol + oxidized [NADPH--hemoprotein reductase] + H2O + H(+) [RHEA:17149] PMID:18577768
  (5Z,8Z,11Z)-eicosatrienoate + reduced [NADPH--hemoprotein reductase] + O2 => 19-hydroxy-(5Z,8Z,11Z)-eicosatrienoate + oxidized [NADPH--hemoprotein reductase] + H2O + H(+) [RHEA:50076] PMID:18577768
  (5Z,8Z,11Z,14Z)-eicosatetraenoate + reduced [NADPH--hemoprotein reductase] + O2 => 19-hydroxy-(5Z,8Z,11Z,14Z)-eicosatetraenoate + oxidized [NADPH--hemoprotein reductase] + H2O + H(+) [RHEA:39759] PMID:10411572, PMID:18577768
  (5Z,8Z,11Z,14Z,17Z)-eicosapentaenoate + reduced [NADPH--hemoprotein reductase] + O2 => 19-hydroxy-(5Z,8Z,11Z,14Z,17Z)-eicosapentaenoate + oxidized [NADPH--hemoprotein reductase] + H2O + H(+) [RHEA:39787] PMID:18577768
  (4Z,7Z,10Z,13Z,16Z,19Z)-docosahexaenoate + reduced [NADPH--hemoprotein reductase] + O2 => 21-hydroxy-(4Z,7Z,10Z,13Z,16Z,19Z)-docosahexaenoate + oxidized [NADPH--hemoprotein reductase] + H2O + H(+) [RHEA:50088] PMID:18577768
  (5Z,8Z,11Z,14Z)-eicosatetraenoate + reduced [NADPH--hemoprotein reductase] + O2 => (8R,9S)-epoxy-(5Z,11Z,14Z)-eicosatrienoate + oxidized [NADPH--hemoprotein reductase] + H2O + H(+) [RHEA:49884] PMID:20972997
  (5Z,8Z,11Z,14Z)-eicosatetraenoate + reduced [NADPH--hemoprotein reductase] + O2 => (11R,12S)-epoxy-(5Z,8Z,14Z)-eicosatrienoate + oxidized [NADPH--hemoprotein reductase] + H2O + H(+) [RHEA:49880] PMID:20972997
  (5Z,8Z,11Z,14Z)-eicosatetraenoate + reduced [NADPH--hemoprotein reductase] + O2 => (11S,12R)-epoxy-(5Z,8Z,14Z)-eicosatrienoate + oxidized [NADPH--hemoprotein reductase] + H2O + H(+) [RHEA:49876] PMID:20972997
  (5Z,8Z,11Z,14Z)-eicosatetraenoate + reduced [NADPH--hemoprotein reductase] + O2 => (14R,15S)-epoxy-(5Z,8Z,11Z)-eicosatrienoate + oxidized [NADPH--hemoprotein reductase] + H2O + H(+) [RHEA:49860] PMID:19965576, PMID:20972997
  (5Z,8Z,11Z,14Z,17Z)-eicosapentaenoate + reduced [NADPH--hemoprotein reductase] + O2 => (17R,18S)-epoxy-(5Z,8Z,11Z,14Z)-eicosatetraenoate + oxidized [NADPH--hemoprotein reductase] + H2O + H(+) [RHEA:39779] PMID:19965576
  (4Z,7Z,10Z,13Z,16Z,19Z)-docosahexaenoate + reduced [NADPH--hemoprotein reductase] + O2 => (19R,20S)-epoxy-(4Z,7Z,10Z,13Z,16Z)-docosapentaenoate + oxidized [NADPH--hemoprotein reductase] + H2O + H(+) [RHEA:52120] PMID:19965576
  (4Z,7Z,10Z,13Z,16Z,19Z)-docosahexaenoate + reduced [NADPH--hemoprotein reductase] + O2 => (19S,20R)-epoxy-(4Z,7Z,10Z,13Z,16Z)-docosapentaenoate + oxidized [NADPH--hemoprotein reductase] + H2O + H(+) [RHEA:52124] PMID:19965576
  (4R)-limonene + reduced [NADPH--hemoprotein reductase] + O2 = (1R,5S)-carveol + oxidized [NADPH--hemoprotein reductase] + H2O + H(+) [RHEA:18957] PMID:11950794
  (4S)-limonene + reduced [NADPH--hemoprotein reductase] + O2 = (1S,5R)-carveol + oxidized [NADPH--hemoprotein reductase] + H2O + H(+) [RHEA:17945] PMID:11950794
  (4S)-limonene + reduced [NADPH--hemoprotein reductase] + O2 = (4S)-perillyl alcohol + oxidized [NADPH--hemoprotein reductase] + H2O + H(+) [RHEA:23432] PMID:11950794
  fenbendazole + reduced [NADPH--hemoprotein reductase] + O2 = 4'-hydroxyfenbendazole + oxidized [NADPH--hemoprotein reductase] + H2O + H(+) [RHEA:56292] PMID:23959307
  Cofactors: heme
  Location: Endoplasmic reticulum membrane; Peripheral membrane protein. Microsome membrane; Peripheral membrane protein
  Function: A cytochrome P450 monooxygenase involved in the metabolism of polyunsaturated fatty acids (PUFA) (PubMed:18577768, PubMed:19965576, PubMed:20972997). Mechanistically, uses molecular oxygen inserting one oxygen atom into a substrate, and reducing the second into a water molecule, with two electrons provided by NADPH via cytochrome P450 reductase (NADPH--hemoprotein reductase) (PubMed:18577768, PubMed:19965576, PubMed:20972997). Catalyzes the hydroxylation of carbon-hydrogen bonds. Hydroxylates PUFA specifically at the omega-1 position (PubMed:18577768). Catalyzes the epoxidation of double bonds of PUFA (PubMed:19965576, PubMed:20972997). Also metabolizes plant monoterpenes such as limonene. Oxygenates (R)- and (S)-limonene to produce carveol and perillyl alcohol (PubMed:11950794). Responsible for the metabolism of a number of therapeutic agents such as the anticonvulsant drug S-mephenytoin, omeprazole, proguanil, certain barbiturates, diazepam, propranolol, citalopram and imipramine. Hydroxylates fenbendazole at the 4' position (PubMed:23959307).
  Evidence for the pathway: experimental (PMID:18577768, PMID:19965576, PMID:20972997)
Member: Cytochrome P450 2D6, gene CYP2D6, UniProt P10635, EC 1.14.14.-
  (5Z,8Z,11Z,14Z)-eicosatetraenoate + reduced [NADPH--hemoprotein reductase] + O2 => (8R,9S)-epoxy-(5Z,11Z,14Z)-eicosatrienoate + oxidized [NADPH--hemoprotein reductase] + H2O + H(+) [RHEA:49884] PMID:20972997
  (5Z,8Z,11Z,14Z)-eicosatetraenoate + reduced [NADPH--hemoprotein reductase] + O2 => (11R,12S)-epoxy-(5Z,8Z,14Z)-eicosatrienoate + oxidized [NADPH--hemoprotein reductase] + H2O + H(+) [RHEA:49880] PMID:20972997
  (5Z,8Z,11Z,14Z)-eicosatetraenoate + reduced [NADPH--hemoprotein reductase] + O2 => (14S,15R)-epoxy-(5Z,8Z,11Z)-eicosatrienoate + oxidized [NADPH--hemoprotein reductase] + H2O + H(+) [RHEA:49856] PMID:19965576, PMID:20972997
  N-(5Z,8Z,11Z,14Z-eicosatetraenoyl)-ethanolamine + reduced [NADPH--hemoprotein reductase] + O2 => N-(8,9-epoxy-5Z,11Z,14Z-eicosatrienoyl)-ethanolamine + oxidized [NADPH--hemoprotein reductase] + H2O + H(+) [RHEA:53140] PMID:18698000, PMID:21289075
  N-(5Z,8Z,11Z,14Z-eicosatetraenoyl)-ethanolamine + reduced [NADPH--hemoprotein reductase] + O2 => N-(11,12-epoxy-5Z,8Z,14Z-eicosatrienoyl)-ethanolamine + oxidized [NADPH--hemoprotein reductase] + H2O + H(+) [RHEA:53144] PMID:18698000, PMID:21289075
  N-(5Z,8Z,11Z,14Z-eicosatetraenoyl)-ethanolamine + reduced [NADPH--hemoprotein reductase] + O2 => N-(14,15-epoxy-5Z,8Z,11Z-eicosatrienoyl)-ethanolamine + oxidized [NADPH--hemoprotein reductase] + H2O + H(+) [RHEA:53148] PMID:18698000, PMID:21289075
  N-(5Z,8Z,11Z,14Z-eicosatetraenoyl)-ethanolamine + reduced [NADPH--hemoprotein reductase] + O2 => N-(20-hydroxy-5Z,8Z,11Z,14Z-eicosatetraenoyl)-ethanolamine + oxidized [NADPH--hemoprotein reductase] + H2O + H(+) [RHEA:53152] PMID:18698000, PMID:21289075
  (5Z,8Z,11Z,14Z,17Z)-eicosapentaenoate + reduced [NADPH--hemoprotein reductase] + O2 => (17S,18R)-epoxy-(5Z,8Z,11Z,14Z)-eicosatetraenoate + oxidized [NADPH--hemoprotein reductase] + H2O + H(+) [RHEA:39783] PMID:19965576
  (4Z,7Z,10Z,13Z,16Z,19Z)-docosahexaenoate + reduced [NADPH--hemoprotein reductase] + O2 => (19R,20S)-epoxy-(4Z,7Z,10Z,13Z,16Z)-docosapentaenoate + oxidized [NADPH--hemoprotein reductase] + H2O + H(+) [RHEA:52120] PMID:19965576
  (4Z,7Z,10Z,13Z,16Z,19Z)-docosahexaenoate + reduced [NADPH--hemoprotein reductase] + O2 => (19S,20R)-epoxy-(4Z,7Z,10Z,13Z,16Z)-docosapentaenoate + oxidized [NADPH--hemoprotein reductase] + H2O + H(+) [RHEA:52124] PMID:19965576
  cholesterol + reduced [NADPH--hemoprotein reductase] + O2 => 25-hydroxycholesterol + oxidized [NADPH--hemoprotein reductase] + H2O + H(+) [RHEA:50256] PMID:21576599
  all-trans-retinol + reduced [NADPH--hemoprotein reductase] + O2 => all-trans-retinal + oxidized [NADPH--hemoprotein reductase] + 2 H2O + H(+) [RHEA:42092] PMID:10681376
  Cofactors: heme
  Location: Endoplasmic reticulum membrane; Peripheral membrane protein. Microsome membrane; Peripheral membrane protein
  Function: A cytochrome P450 monooxygenase involved in the metabolism of fatty acids, steroids and retinoids (PubMed:18698000, PubMed:19965576, PubMed:20972997, PubMed:21289075, PubMed:21576599). Mechanistically, uses molecular oxygen inserting one oxygen atom into a substrate, and reducing the second into a water molecule, with two electrons provided by NADPH via cytochrome P450 reductase (NADPH--hemoprotein reductase) (PubMed:18698000, PubMed:19965576, PubMed:20972997, PubMed:21289075, PubMed:21576599). Catalyzes the epoxidation of double bonds of polyunsaturated fatty acids (PUFA) (PubMed:19965576, PubMed:20972997). Metabolizes endocannabinoid arachidonoylethanolamide (anandamide) to 20-hydroxyeicosatetraenoic acid ethanolamide (20-HETE-EA) and 8,9-, 11,12-, and 14,15-epoxyeicosatrienoic acid ethanolamides (EpETrE-EAs), potentially modulating endocannabinoid system signaling (PubMed:18698000, PubMed:21289075). Catalyzes the hydroxylation of carbon-hydrogen bonds. Metabolizes cholesterol toward 25-hydroxycholesterol, a physiological regulator of cellular cholesterol homeostasis (PubMed:21576599). Catalyzes the oxidative transformations of all-trans retinol to all-trans retinal, a precursor for the active form all-trans-retinoic acid (PubMed:10681376). Also involved in the oxidative metabolism of drugs such as antiarrhythmics, adrenoceptor antagonists, and tricyclic antidepressants.
  Evidence for the pathway: experimental (PMID:19965576, PMID:20972997)
Member: Cytochrome P450 2E1, gene CYP2E1, UniProt P05181, EC 1.14.14.1, 1.14.13.n7
  an organic molecule + reduced [NADPH--hemoprotein reductase] + O2 => an alcohol + oxidized [NADPH--hemoprotein reductase] + H2O + H(+) [RHEA:17149] PMID:10553002, PMID:18577768
  (5Z,8Z,11Z)-eicosatrienoate + reduced [NADPH--hemoprotein reductase] + O2 => 19-hydroxy-(5Z,8Z,11Z)-eicosatrienoate + oxidized [NADPH--hemoprotein reductase] + H2O + H(+) [RHEA:50076] PMID:18577768
  (5Z,8Z,11Z,14Z,17Z)-eicosapentaenoate + reduced [NADPH--hemoprotein reductase] + O2 => 19-hydroxy-(5Z,8Z,11Z,14Z,17Z)-eicosapentaenoate + oxidized [NADPH--hemoprotein reductase] + H2O + H(+) [RHEA:39787] PMID:18577768
  (4Z,7Z,10Z,13Z,16Z,19Z)-docosahexaenoate + reduced [NADPH--hemoprotein reductase] + O2 => 21-hydroxy-(4Z,7Z,10Z,13Z,16Z,19Z)-docosahexaenoate + oxidized [NADPH--hemoprotein reductase] + H2O + H(+) [RHEA:50088] PMID:18577768
  dodecanoate + reduced [NADPH--hemoprotein reductase] + O2 => 11-hydroxydodecanoate + oxidized [NADPH--hemoprotein reductase] + H2O + H(+) [RHEA:39751] PMID:10553002
  tetradecanoate + reduced [NADPH--hemoprotein reductase] + O2 => 13-hydroxytetradecanoate + oxidized [NADPH--hemoprotein reductase] + H2O + H(+) [RHEA:50096] PMID:10553002
  4-nitrophenol + NADPH + O2 + H(+) = 4-nitrocatechol + NADP(+) + H2O [RHEA:26205] PMID:9348445
  Cofactors: heme
  Regulation: The omega-1 hydroxylase activity is stimulated by cytochrome b5.
  Location: Endoplasmic reticulum membrane; Peripheral membrane protein. Microsome membrane; Peripheral membrane protein. Mitochondrion inner membrane; Peripheral membrane protein
  Function: A cytochrome P450 monooxygenase involved in the metabolism of fatty acids (PubMed:10553002, PubMed:18577768). Mechanistically, uses molecular oxygen inserting one oxygen atom into a substrate, and reducing the second into a water molecule, with two electrons provided by NADPH via cytochrome P450 reductase (NADPH--hemoprotein reductase) (PubMed:10553002, PubMed:18577768). Catalyzes the hydroxylation of carbon-hydrogen bonds. Hydroxylates fatty acids specifically at the omega-1 position displaying the highest catalytic activity for saturated fatty acids (PubMed:10553002, PubMed:18577768). May be involved in the oxidative metabolism of xenobiotics (Probable).
  Evidence for the pathway: experimental (PMID:10553002, PMID:18577768)
Member: Cytochrome P450 2S1, gene CYP2S1, UniProt Q96SQ9, EC 1.14.14.-, 4.2.1.152, 5.3.99.5
  all-trans-retinoate + reduced [NADPH--hemoprotein reductase] + O2 => all-trans-5,6-epoxyretinoate + oxidized [NADPH--hemoprotein reductase] + H2O + H(+) [RHEA:55860] PMID:12711469
  all-trans-retinoate + reduced [NADPH--hemoprotein reductase] + O2 => all-trans-4-hydroxyretinoate + oxidized [NADPH--hemoprotein reductase] + H2O + H(+) [RHEA:51984] PMID:12711469
  (5S)-hydroperoxy-(6E,8Z,11Z,14Z)-eicosatetraenoate => 5-oxo-(6E,8Z,11Z,14Z)-eicosatetraenoate + H2O [RHEA:48632] PMID:21068195
  (12S)-hydroperoxy-(5Z,8Z,10E,14Z)-eicosatetraenoate => 12-oxo-(5Z,8Z,10E,14Z)-eicosatetraenoate + H2O [RHEA:37947] PMID:21068195
  (15S)-hydroperoxy-(5Z,8Z,11Z,13E)-eicosatetraenoate => 15-oxo-(5Z,8Z,11Z,13E)-eicosatetraenoate + H2O [RHEA:48636] PMID:21068195
  prostaglandin H2 => thromboxane A2 [RHEA:17137] PMID:21068195
  prostaglandin H2 => (12S)-hydroxy-(5Z,8E,10E)-heptadecatrienoate + malonaldehyde [RHEA:48644] PMID:21068195
  (13S)-hydroperoxy-(9Z,11E)-octadecadienoate => 13-oxo-(9Z,11E)-octadecadienoate + H2O [RHEA:48716] PMID:21068195
  Cofactors: heme
  Location: Endoplasmic reticulum membrane; Peripheral membrane protein. Microsome membrane; Peripheral membrane protein
  Evidence for the pathway: experimental (PMID:21068195)
